benzenearsonic acid
Rattus norvegicus, Comparative Toxicogenomics Database, MeSH C020979

Benzenearsonic acid results in increased expression of mRNA:
- Hmox1 (PMID 15368090)
